Organism: Homo sapiens
Source: HPA subcellular, main location

Members (2):
1. FAM163B, PGRMC2

Category: Cytosol;Nuclear bodies;Plasma membrane